# hsa-miR-1249-3p

Organism: Mus musculus
Source: miRTarBase
Content: experimentally tested microRNA to target interactions; genes are those of the organism named

Weak evidence from HITS-CLIP聽, PMID 24038734 (1):
Plcg2
